C1b-C4a:*-*:C1y+O1a-C1y+O4a
KEGG reaction class RC00450 (atom-type changes at the reaction centre, the different atoms and the matched atoms)

[Substrate-product pairs]
  D-Glucose / 6-Dehydro-D-glucose
  D-Galactose / D-galacto-Hexodialdose
  Adenosine / 5'-Dehydroadenosine
  Inosine / 5'-Oxoinosine
  Paromamine / 6'-Dehydro-6'-oxoparomamine
  Kanamycin C / 6'-Oxokanamycin C
  Vellosimine / 10-Deoxysarpagine
  6'''-Deamino-6'''-hydroxyneomycin C / 6'''-Deamino-6'''-oxoneomycin C
  Gentamicin X2 / 6'-Oxogentamicin X2
  Raucaffrinoline / Perakine
  2'-Deamino-2'-hydroxy-6'-dehydroparomamine / 2'-Deamino-2'-hydroxyparomamine
  Kanamycin X / 6'-Oxokanamycin X
  Lividamine / 6'-Oxolividamine
  6'''-Deamino-6'''-hydroxyparomomycin II / 6'''-Deamino-6'''-oxoparomomycin II
  4alpha-(Hydroxymethyl)ergosta-7,24(24(1))-dien-3beta-ol / 4alpha-Formylergosta-7,24(24(1))-dien-3beta-ol

[Reactions]
  2 Inosine + Oxygen <=> 2 5'-Oxoinosine + 2 H2O (R00055)
  D-Galactose + Oxygen <=> D-galacto-Hexodialdose + Hydrogen peroxide (R01099)
  Adenosine + Oxygen <=> 5'-Dehydroadenosine + Hydrogen peroxide (R05696)
  10-Deoxysarpagine + NADP+ <=> Vellosimine + NADPH + H+ (R05827)
  Paromamine + Oxygen <=> 6'-Dehydro-6'-oxoparomamine + Hydrogen peroxide (R08896)
  6'''-Deamino-6'''-hydroxyneomycin C + Oxygen <=> 6'''-Deamino-6'''-oxoneomycin C + Hydrogen peroxide (R08902)
  Raucaffrinoline + NADP+ <=> Perakine + NADPH + H+ (R09806)
  2'-Deamino-2'-hydroxyparomamine + Oxygen <=> 2'-Deamino-2'-hydroxy-6'-dehydroparomamine + Hydrogen peroxide (R10207)
  Kanamycin X + Oxygen <=> 6'-Oxokanamycin X + Hydrogen peroxide (R11267)
  Kanamycin C + Oxygen <=> 6'-Oxokanamycin C + Hydrogen peroxide (R11268)
  Lividamine + Oxygen <=> 6'-Oxolividamine + Hydrogen peroxide (R11273)
  6'''-Deamino-6'''-hydroxyparomomycin II + Oxygen <=> 6'''-Deamino-6'''-oxoparomomycin II + Hydrogen peroxide (R11284)
  Gentamicin X2 + FAD <=> 6'-Oxogentamicin X2 + FADH2 (R11295)
  4alpha-(Hydroxymethyl)ergosta-7,24(24(1))-dien-3beta-ol + 2 Ferrocytochrome b5 + Oxygen + 2 H+ <=> 4alpha-Formylergosta-7,24(24(1))-dien-3beta-ol + 2 Ferricytochrome b5 + 2 H2O (R12373)
  D-Glucose + NADP+ <=> 6-Dehydro-D-glucose + NADPH + H+ (R12997)

[Pathways]
  Neomycin, kanamycin and gentamicin biosynthesis (rn00524)
  Sulfoquinovose metabolism (rn00566)
  Indole alkaloid biosynthesis (rn00901)
  Metabolic pathways (rn01100)
  Biosynthesis of secondary metabolites (rn01110)

[Orthologs]
  paromamine 6'-oxidase [EC:1.1.3.43] (K13552)
  paromamine 6'-oxidase / 6'''-hydroxyneomycin C oxidase [EC:1.1.3.43 1.1.3.44] (K20565)
  paromamine 6'-oxidase / 2'-deamino-2'-hydroxyparomamine 6'-oxidase [EC:1.1.3.43 1.1.3.-] (K20566)
  paromamine/lividamine 6'-oxidase [EC:1.1.3.43 1.1.3.-] (K20577)
  6'''-hydroxyparomomycin oxidase [EC:1.1.3.-] (K20584)
  gentamicin-X2/G418 6'-oxidase (K20595)
  6-dehydroglucose reductase [EC:1.1.1.432] (K26057)
